Compound: 1-Methyl-6-(1,2,3,4-tetrahydro-6-methoxy-2-naphthyl)-2(1H)-pyridone
KEGG compound C14896

## Properties
- Formula: C17H19NO2
- Exact mass: 269.1416
- Mol weight: 269.34

## Cross-references
- PubChem: 17395894
- ChEBI: 79423
- J-GLOBAL: J2.790.399A
